Ligand: Klrk1
Organism: Mus musculus
Protein name: NKG2-D type II integral membrane protein

Receptors in cell-cell communication lists:
- Ulbp1: listed by Baccin 2020; membrane ligand; curators' verdict: not expressed